Curated chemical-gene interactions, Comparative Toxicogenomics Database
Organism: Danio rerio

Effects on cell and tissue processes:
- [the compound results in increased negative regulation of thyroid hormone generation] which results in increased expression of TG mRNA, in Thyroid Gland (PMID 30157258)

Compound: pyrazole (MeSH C031280)
